Relations of Homo sapiens GSN in PhosphoSitePlus, through Pathway Commons

GSN has its phosphorylation controlled by SRC [PMID 10210201, 23791551, 25814448].
GSN has its state changed by SRC [PMID 1652056, 7982920, 8052307, 8744948, 9029085, 9307042 and 27 more].